2-Acetyl-1-alkyl-sn-glycero-3-phosphocholine (cpd02803) in ModelSEED biochemistry

formula C10H21NO7PR, charge 0, mass 299.0; SMILES *OC[C@H](COP(=O)([O-])OCC[N+](C)(C)C)OC(C)=O

Synonyms: 1-Alkyl-2-acetyl-sn-glycero-3-phosphocholine; 1-alkyl-2-acetyl-sn-glycero-3-phosphocholines; 2-acetyl-1-alkyl-sn-glycero-3-phosphocholine zwitterion; PAF; Platelet-activating factor; a 1-O-alkyl-2-acetyl-sn-glycero-3-phosphocholine; platelet-activating factor

KEGG C04598; ChEBI 36707

Formed in:
- Acetyl-CoA + 1-Alkyl-sn-glycero-3-phosphocholine <=> CoA + 2-Acetyl-1-alkyl-sn-glycero-3-phosphocholine (rxn02462, EC 2.3.1.67)
- CDPcholine + 1-Alkyl-2-acetyl-sn-glycerol <=> CMP + H+ + 2-Acetyl-1-alkyl-sn-glycero-3-phosphocholine (rxn06652, EC 2.7.8.2)
- 2-Acetyl-1-alkyl-sn-glycero-3-phosphocholine [inside] <=> 2-Acetyl-1-alkyl-sn-glycero-3-phosphocholine [outside] (rxn33578)
Consumed in:
- H2O + 2-Acetyl-1-alkyl-sn-glycero-3-phosphocholine <=> Acetate + H+ + 1-Alkyl-sn-glycero-3-phosphocholine (rxn03077, EC 3.1.1.47)
- 2-Acetyl-1-alkyl-sn-glycero-3-phosphocholine + 1-Radyl-2-acyl-sn-glycero-3-phospholipid <=> 1-Alkyl-sn-glycero-3-phosphocholine + 1-Radyl-2-acetyl-sn-glycero-3-phospholipid (rxn06773, EC 2.3.1.149)
- 2-Acetyl-1-alkyl-sn-glycero-3-phosphocholine + 1-organyl-2-lyso-sn-glycero-3-phospholipid <=> 1-Alkyl-sn-glycero-3-phosphocholine + 1-organyl-2-acetyl-sn-glycero-3-phospholipid (rxn48661)
- 1-Palmitoylglycerophosphocholine + 2-Acetyl-1-alkyl-sn-glycero-3-phosphocholine <=> 1-Alkyl-sn-glycero-3-phosphocholine + 1-hexadecanoyl-2-acetyl-sn-glycero-3-phosphocholine (rxn53539)
- H2O + 2-Acetyl-1-alkyl-sn-glycero-3-phosphocholine <=> H+ + Phosphocholine + 1-Alkyl-2-acetyl-sn-glycerol (rxn55454)